Glycine - Vibrionales
Vibrionales, RegPrecise 3

Biological process: Glycine metabolism
Effector: Glycine
Regulator family: RF00504
Regulator type: RNA regulatory element
Genomes: Vibrio vulnificus CMCP6 (1 genes); Vibrio parahaemolyticus RIMD 2210633 (1 genes); Vibrio cholerae O1 biovar eltor str. N16961 (1 genes); Photobacterium profundum SS9 (1 genes); Vibrio fischeri ES114 (1 genes); Vibrio angustum S14 (1 genes); Vibrio salmonicida LFI1238 (1 genes); Vibrio shilonii AK1 (1 genes); Vibrio splendidus LGP32 (1 genes); Vibrio harveyi ATCC BAA-1116 (1 genes)

Regulated gene orthologs, most conserved first:
- glyP (Sodium/glycine symporter GlyP): 10 of 10 genomes (VV1_2695, VP1741, VC1422, PBPRA2132, VF_1454, VAS14_01791, VSAL_I1796, VSAK1_25755, VS_1291, VIBHAR_02469)
